Propylthiouracil
Cyprinus carpio, Comparative Toxicogenomics Database, MeSH D011441

Propylthiouracil results in decreased expression of mRNA:
- AMY2A, COX1, CPA5, ELA2 (PMID 16835292)
